Ortholog: acetyl-CoA/propionyl-CoA carboxylase
KEGG ortholog K18603
EC: 6.4.1.2, 6.4.1.3

[Reactions catalysed]
  ATP + Acetyl-CoA + HCO3- <=> ADP + Orthophosphate + Malonyl-CoA (R00742)
  ATP + Propanoyl-CoA + HCO3- <=> ADP + Orthophosphate + (S)-Methylmalonyl-CoA (R01859)

[Pathways]
  Carbon fixation pathways in prokaryotes (map00720)
  Metabolic pathways (map01100)
  Microbial metabolism in diverse environments (map01120)

[Functional classification]
  Enzymes > 6. Ligases > 6.4  Forming carbon-carbon bonds > 6.4.1  Ligases that form carbon-carbon bonds (only sub-subclass identified to date) > 6.4.1.2  acetyl-CoA carboxylase
  Enzymes > 6. Ligases > 6.4  Forming carbon-carbon bonds > 6.4.1  Ligases that form carbon-carbon bonds (only sub-subclass identified to date) > 6.4.1.3  propionyl-CoA carboxylase

[Cross-references]
  COG: COG0439
  GO: 0003989 0004658

[References]
  Konneke M et al. Ammonia-oxidizing archaea use the most energy-efficient aerobic pathway for CO2 fixation. Proc Natl Acad Sci U S A 111:8239-44 (2014) doi:10.1073/pnas.1402028111
